malate dehydrogenase (quinone)
KEGG ortholog K00116
Symbol: mqo
EC: 1.1.5.4

Reactions catalysed
* (S)-Malate + Oxygen <=> Oxaloacetate + Hydrogen peroxide (R00360)
* (S)-Malate + Quinone <=> Oxaloacetate + Hydroquinone (R00361)
* (S)-Malate + FAD <=> Oxaloacetate + FADH2 (R01257)

Pathways
* Citrate cycle (TCA cycle) (map00020)
* Pyruvate metabolism (map00620)
* Metabolic pathways (map01100)
* Biosynthesis of secondary metabolites (map01110)
* Microbial metabolism in diverse environments (map01120)
* Carbon metabolism (map01200)

Modules
* Citrate cycle (TCA cycle, Krebs cycle) (M00009)
* Citrate cycle, second carbon oxidation, 2-oxoglutarate => oxaloacetate (M00011)
* Methylcitrate cycle (M00982)

Functional classification
* Enzymes > 1. Oxidoreductases > 1.1  Acting on the CH-OH group of donors > 1.1.5  With a quinone or similar compound as acceptor > 1.1.5.4  malate dehydrogenase (quinone)

Genes in model organisms
* Escherichia coli K-12 MG1655: mqo
* Mycobacterium tuberculosis H37Rv: mqo
* Pseudomonas aeruginosa PAO1: mqoA, mqoB

Cross-references
* COG: COG0579
* GO: 0008924

References
* Molenaar D et al. Biochemical and genetic characterization of the membrane-associated malate dehydrogenase (acceptor) from Corynebacterium glutamicum. Eur J Biochem 254:395-403 (1998) PMID:9660197
* Kather B et al. Another unusual type of citric acid cycle enzyme in Helicobacter pylori: the malate:quinone oxidoreductase. J Bacteriol 182:3204-9 (2000) doi:10.1128/JB.182.11.3204-3209.2000
* Mullins EA et al. A specialized citric acid cycle requiring succinyl-coenzyme A (CoA):acetate CoA-transferase (AarC) confers acetic acid resistance on the acidophile Acetobacter aceti. J Bacteriol 190:4933-40 (2008) doi:10.1128/JB.00405-08
